Sex Maintenance in Mammals
Sex Maintenance in Mammals. Rafael Jiménez, et al. Genes (Basel). 2021 Jul;12(7):999. PMC8303465, F1

Gonadal cell-fate during gonad differentiation in mice. Prior to the sex determination stage, the bipotential gonad is composed of undifferentiated somatic cells (light pink) and germ cells (light blue). Sex differentiation starts with the specification (commitment) of the supporting cell progenitors to differentiate as either Sertoli cells in the testis or granulosa cells in the ovary. At the sex determination stage in XY individuals, the testis determining gene, SRY, starts to be expressed in the progenitors of the Sertoli cells (pre-Sertoli cells), leading to SOX9 upregulation and Sertoli cell specification. Subsequently, pre-Sertoli cells undergo a mesenchymal to epithelial transition and differentiate into Sertoli cells that form the testis cords enclosing the XY germ cells. Sertoli cells follow a male-specific genetic program expressing genes such as SOX9, SOX8, DMRT1, and AMH promote the differentiation of the steroidogenic Leydig cells and prevent XY germ cells from meiosis entry. In mice, all these events are completed within 24–48 h after sex determination. In the adult testis, cords become seminiferous tubules with lumen and germ cells at different pre-meiotic, meiotic, and post-meiotic stages including spermatogonia, spermatocytes, spermatids, and sperm. In XX gonads, the male pathway is not activated at the sex determination stage due to the lack of SRY and the WNT signaling genes, WNT4 and RSPO1, are upregulated in pre-granulosa cells. In the mouse, ovary differentiation is delayed with respect to testis differentiation and starts with meiosis initiation by XX germ cells, concomitant with the expression of further ovarian genes and pathways including FOXL2, TGFβ, and FST. Folliculogenesis is completed after birth, when germ cells are surrounded by a layer of granulosa cells. Follicle maturation in the mouse ovary begins a few days after birth including the proliferation of granulosa cells and the formation of an outer layer of steroidogenic theca cells.

Possible Homo sapiens genes, matched automatically to the figure's text: SRY, SOX9, WNT4, DMRT1, AMH, FOXL2, FST
